BNIP3 (BCL2/adenovirus E1B 19kDa interacting protein 3)
Signalling relations curated in SPIKE. Organism: Homo sapiens.

Member of: BH3 fam (family)
Upstream: MYC activates (+) BNIP3 by transcription regulation. MYC putative target genes [Zeller 2006, PMID 17093053]
Upstream: ACAA2 inhibits (-) BNIP3 by physical interaction [Burton 2009, PMID 19136941]
Upstream: NFkB inhibits (-) BNIP3 by indirect. BNIP3 expression is repressed in rat ventricular myocytes
through the transcription factor nuclear factor kappa B (NFkB)
binding to the bnip3 promoter.19 This is due to recruitment of
histone deacetylase (HDAC)-1 by NFkB to the promoter
leading to suppression of hypoxia-induced cell death [Burton 2009, PMID 19136941]
Upstream: HIF1A activates (+) BNIP3 by transcription regulation [Burton 2009, PMID 19136941] [Sowter 2001, PMID 11559532]
Upstream: HIF1A/ARNT regulates (effect not stated) BNIP3 by transcription regulation [Kothari 2003, PMID 12879018]
Downstream: BNIP3 inhibits (-) BCL2 by physical interaction [Ray 2000, PMID 10625696]
Downstream: BNIP3 inhibits (-) BCL2L1 by physical interaction [Ray 2000, PMID 10625696]
Downstream: BNIP3 inhibits (-) the regulation of MTOR by RHEB by physical interaction, acting on RHEB [Burton 2009, PMID 19136941]
Downstream: BNIP3 inhibits (-) the regulation of BECN1 by BCL2 by physical interaction, acting on BCL2 [Burton 2009, PMID 19136941]
Interacts with: BCL2 (Y2H) [PMID 17145710]; BCL2L1 (IP) [PMID 16189514]; TMEM11 (IP) [PMID 16189514]; NCBP1 (IP) [PMID 16189514]; BNIP3 (IP) [PMID 10381623, 16189514]; BNIP3 (IP) [PMID 10381623, 16189514]; BNIP3L (IP) [PMID 10381623, 16189514]; CD47 (IP) [PMID 16189514]